# The Ni2+-Co2+ Transporter (NiCoT) Family (TC 2.A.52)

Transporter Classification Database family. Class 2: Electrochemical Potential-driven Transporters; subclass 2.A: Porters (uniporters, symporters, antiporters). Superfamily: Transporter-Opsin-G protein-coupled receptor (TOG) Superfamily.

Currently sequenced proteins of the NiCoT family are found in Gram-negative and Gram-positive bacteria as well as archaea and eukaryotes. The functionally best characterized members of the family catalyze uptake of Ni2+ and/or Co2+ in a proton motive force-dependent process. These proteins vary in size from 301 to 381 amino acyl residues and possess 7 or 8 TMSs. Topological analyses with the HoxN Ni2+ transporter of Ralstonia eutropha (Alcaligenes eutrophus) suggest that it possesses 8 TMSs with its N- and C-termini in the cytoplasm. The Co2+ (Ni2+) transporter of Rhodococcus rhodochrous, NhlF, exhibits eight putative TMSs, and eight apparent TMSs are revealed by a hydropathy analysis of the multiple alignment of the NiCoT family protein sequences. An HX4DH sequence in helix 2 of the HoxN protein has been implicated in Ni2+ binding, and both helix 1 and helix 2 which interact spatially, form the selectivity filter (Degan and Eitinger, 2002). In the H. pylori NixA homologue, several conserved motifs have been shown to be important for Ni2+ binding and transport (Wolfram and Bauerfeind, 2002).

The overall reaction catalyzed by the proteins of the NiCoT family is: [Ni2+ or Co2+] (out) [Ni2+ or Co2+] (in)